Organism: Homo sapiens
EC: 4.1.3.4
Copies in the complex: 2

Function:
Key enzyme in ketogenesis (ketone body formation). Terminal step in leucine catabolism.

Reactions catalysed:
3-Hydroxy-3-methylglutaryl-CoA => Acetoacetic acid + Acetyl-CoA
3-Hydroxy-3-methylglutaryl-CoA => Acetyl-CoA
3-Hydroxy-3-methylglutaryl-CoA => Acetoacetic acid

Enzyme or complex: Hydroxymethylglutaryl-CoA lyase, mitochondrial (HMGCL, UniProt P35914)